Left side:
- 16-dehydroxyvinigrol: CHEBI:234555; formula C20H34O2, charge 0; SMILES CC1=C[C@H]2[C@@H](C(C)C)CC[C@@H](C)[C@@H]3CC[C@@H](C)[C@@]2(O)[C@@H]3[C@@H]1O
- reduced [NADPH--hemoprotein reductase]: GENERIC:11964; reactive part FMNH2 (CHEBI:57618)
- O2 [dioxygen]: CHEBI:15379; formula O2, charge 0; SMILES O=O
Right side:
- vinigrol: CHEBI:222218; formula C20H34O3, charge 0; SMILES CC(C)[C@H]1CC[C@@H](C)[C@@H]2CC[C@@H](C)[C@@]3(O)[C@@H]2[C@H](O)C(CO)=C[C@@H]13
- oxidized [NADPH--hemoprotein reductase]: GENERIC:11965; reactive part FMN (CHEBI:58210)
- H2O [water]: CHEBI:15377; formula H2O, charge 0; SMILES O
- H(+) [hydron]: CHEBI:15378; formula H, charge 1; SMILES [H+]
Reaction SMILES (left to right): [H][C@@]12[C@H](O)C(C)=C[C@@]3([H])[C@@H](C(C)C)CC[C@@H](C)[C@]1([H])CC[C@@H](C)[C@@]23O.CC1=C(C)C=C2C(=C1)NC1=C(NC(=O)NC1=O)N2C[C@H](O)[C@H](O)[C@H](O)COP(=O)([O-])[O-].O=O>>[H][C@@]12[C@H](O)C(CO)=C[C@@]3([H])[C@@H](C(C)C)CC[C@@H](C)[C@]1([H])CC[C@@H](C)[C@@]23O.CC1=C(C)C=C2C(=C1)/N=C1/C(=O)[N-]C(=O)N=C1N2C[C@H](O)[C@H](O)[C@H](O)COP(=O)([O-])[O-].[H]O[H].[H+]
Status: approved, chemically balanced.

Enzymes curated in Swiss-Prot (1 proteins, 1 organisms):
- Virgaria nigra (Botrytis nigra): Cytochrome P450 monooxygenase vniB (P9WEF1; physiological direction left-to-right; experimental; PMID:39489701)

Literature: PMID:39489701

These participants make up RHEA:85775: 16-dehydroxyvinigrol + reduced [NADPH--hemoprotein reductase] + O2 = vinigrol + oxidized [NADPH--hemoprotein reductase] + H2O + H(+)
